Nav1.5 promotes the activity of NHE-1, resulting in the acidification of the peri-membrane, which favors the proteolytic activity of Cat and MMPs (yellow line)
The Functional Role of Voltage-Gated Sodium Channel Nav1.5 in Metastatic Breast Cancer. Qianxuan Luo, et al. Front Pharmacol. 2020;11:1111. PMC7393602, F1

Nav1.5 promotes the activity of NHE-1, resulting in the acidification of the peri-membrane, which favors the proteolytic activity of Cat and MMPs (yellow line). Nav1.5 also promotes invasiveness by the CD44-src-cortactin signaling pathway. After phosphorylation, cortactin releases actin-severing cofilin, promoting the formation of actin barbed ends of invadopodia (red line). Overexpression of CD44 upregulates the expression and activity of NHE-1, resulting in the expression level of MMPs (MMP2, MMP9, and MMP14) by increasing phosphorylated ERK1/2 (black line). Nav1.5 dependent Vm depolarization regulates Rac1 activation by its interaction with phosphatidylserine (blue solid line). Rac1 regulates the Arp2/3 complex and is closely associated with phosphorylation of cortactin and cofilin, promoting the promigratory phenotype (blue dotted line). High expression of NaV1.5 induces expression of SNAI1, triggering the EMT and pro-metastatic effect of breast cancer cells (purple line). (Dotted line indicates that the mechanism exists but has not been confirmed in breast cancer).

Automatic matches of the figure's words to Homo sapiens gene names (unchecked): CD44, RAC1, SNAI1
